Pathway figure: An Expanding Toolkit for Heterochromatin Repair Studies
Paper: An Expanding Toolkit for Heterochromatin Repair Studies. Chetan C. Rawal, et al. Genes (Basel). 2022 Mar;13(3):529. PMC8955653, F2
Possible Homo sapiens genes, matched automatically to the figure's text: XRCC4, LIG4, RAD52, LIG3, LIG1, BLM, DNA2, ATM, BRCA2, RAD51, ATRIP, ATR, EXO1, TOPBP1
Possible Mus musculus genes, matched automatically to the figure's text: Xrcc4, Lig4, Rad52, Lig3, Lig1, Blm, Dna2, Atm, Brca2, Rad51, Atrip, Atr, Exo1, Topbp1

Caption: Main DSB repair mechanisms. DSBs are mainly repaired by HR (mostly in S/G2) or NHEJ. NHEJ involves no or minimal processing of the DSB. HR relies on DSB resection to form ssDNA that ‘invades’ homologous sequences on the sister chromatid or homologous chromosomes to enable DNA synthesis and repair. In mitotic cells, synthesis-dependent strand annealing (SDSA) is the most common HR pathway, although break-induced replication (BIR) also frequently occurs near telomeres. Double-Holliday junction (dHJ) repair is better characterized in meiosis. Extensively resected DSBs can also utilize the Rad51-independent pathway of single strand annealing (SSA) when repeated sequences are available, while alternative-end joining pathways (Alt-EJ), such as MMEJ, involve limited resection to expose micro-homologies.
